Pathway: heme O biosynthesis
Organism: Chromohalobacter israelensis (strain ATCC BAA-138 / DSM 3043 / CIP 106854 / NCIMB 13768 / 1H11) (Chromohalobacter salexigens)

Class: Porphyrin-containing compound metabolism

Sub-pathway: heme O from protoheme
Step 1 of 1: Protoheme IX farnesyltransferase, gene cyoE (Csal_0958), UniProt Q1QYZ3, EC 2.5.1.141
  heme b + (2E,6E)-farnesyl diphosphate + H2O = Fe(II)-heme o + diphosphate [RHEA:28070]
  Location: Cell inner membrane; Multi-pass membrane protein
  Evidence for the pathway: by sequence model
